Hypothetical pathway related to the disease pathogenesis process
Identification of dynamic signatures associated with smoking‐related squamous cell lung cancer and chronic obstructive pulmonary disease. Xiaoru Sun, et al. J Cell Mol Med. 2020 Jan;24(2):1614-1625. PMC6991676, F7

Hypothetical pathway related to the disease pathogenesis process. The hypothetical pathway may include down‐regulated RB1 and TP53 and up‐regulated MYC, which together repress the activation of CDKN1A. This further prevents cell cycle arrest and apoptosis, in turns driving COPD towards SQCC. Meanwhile, the down‐regulated RB1 hardly promotes cell cycle progress

Possible Homo sapiens genes, matched automatically to the figure's text: TP53, MYC, CDKN1A, RB1
